Compound: Bis(beta-D-glucosyl) crocetin
KEGG compound C19868
Also called: Crocetin diglucosyl ester

Properties
- Formula: C32H44O14
- Exact mass: 652.2731
- Mol weight: 652.68

Reactions
- UDP-glucose + beta-D-Glucosyl crocetin <=> UDP + Bis(beta-D-glucosyl) crocetin (R09758, EC 2.4.1.271)
- UDP-glucose + Bis(beta-D-glucosyl) crocetin <=> UDP + trans-Crocetin (beta-D-glucosyl) (beta-D-gentibiosyl) ester (R10989, EC 2.4.1.330)

Pathways
- Biosynthesis of various plant secondary metabolites (map00999)
- Metabolic pathways (map01100)
- Biosynthesis of secondary metabolites (map01110)

Modules
- Crocin biosynthesis, crocetin => crocin (M00900)

Cross-references
- PubChem: 135626335
